Azadirachtin: biotransformation pathway (enviPath, EAWAG-SOIL)

By means of HPLC-MS, metabolites of azadirachtin A, azadirachtin and other limonoids could be identified. A susbtance of molecular weight 678 was characterised as a metabolite supposed to be relevant during the degradation (deacetylation at C3) of azadirachtin A in soil. It is assigned to 3-deacetyl-azadirachtin A. This metabolite is termed azadirachtin H* since it coelutes with azadirachtin under the HPLC-conditions used. Azadirachtin H* is assumed to further degrade by the cleavage of a fragment or fragments correspong to tigloylic acid, resulting in the formation of the minor metabolit AzX with the molecular weight of 578. As another degradation product of azadirachtin A of minor quantity 3-deacetyl-azadirachtinin was suggested, which was formed from azadirachtinin, an isomerisation product of azadirachtin A. Based on the HPLC-MS results, for azadirachtin, the same degradation pattern can be assumed resulting in the formation of the minor metabolite 3-deacetyl-azadirachin (AzI*). Since azadirachtin B is lacking an acetyl-group this way of degradation is not relevant for this compound of NeemAzal. Several intermediates of the degradation of azadirachtins in soil have been detected by comparison of HPLC and HPLC-MS results. The results indicate that deacetylisation and cleavage of tigloylic acid belong to the first important degradation steps. By means of HPLC-MS, one metabolite could be characterised in considerable amounts during the degradation of azadirachtin A in soil. It is assigned to 3-deacetyl-azadirachtin A. However, it was not possible to speficy any major metabolite, since degradation products could not be clearly quantified and mass balances could not be generated. For all azadirachtins considered, 90% degradation is reached after maximally 33 days after application. This study therefore is no common route of degradation study, but nevertheless suitable for the identification of metabolites. Because radioactive labelling of azadirachtin shall be excluded, determination of bound residues is not possible. In regard to mineralisation capturing of volatiles would have been helpful. As there is no such study, it can only be concluded that 3-deacetyl-azadirachtin A is a metabolite of azadirachtin A.